# Renin-2 (gene REN2, UniProt P00796, HMDBP12593); also called Angiotensinogenase, Submandibular gland renin

Organism: Mus musculus
EC: 3.4.23.15
Specific function: Renin is a highly specific endopeptidase, related to pepsin, whose only known function is to generate angiotensin I from angiotensinogen in the plasma, initiating a cascade of reactions that produce an elevation of blood pressure and increased sodium retention by the kidney. Its function in the salivary gland is not understood.
Domains: A1_Propeptide; (PF07966), Asp (PF00026)

## Associated metabolites
Angiotensinogen

## Pathways
Diabetic cardiomyopathy (map05415); Renin secretion (map04924); Renin-angiotensin system (map04614)

## Gene Ontology
Biological process: angiotensin maturation; positive regulation of blood pressure
Cellular component: extracellular space
Molecular function: endopeptidase activity; aspartic-type endopeptidase activity

## References
PMID 15489334, PMID 1608447, PMID 21183079, PMID 6812055, PMID 6283373, PMID 6089205, PMID 6392850, PMID 6357783